A lipid-related gene of Homo sapiens (LIPID MAPS Proteome Database).

Summary: This gene encodes a member of the oxysterol-binding protein (OSBP) family, a group of intracellular lipid receptors. Most members contain an N-terminal pleckstrin homology domain and a highly conserved C-terminal OSBP-like sterol-binding domain. The encoded protein is involved in the regulation of cell adhesion and organization of the actin cytoskeleton. Alternative splicing results in multiple transcript variants. [provided by RefSeq, Aug 2013]
Similarity: Belongs to the OSBP family.
Similarity: Contains 1 PH domain. {ECO
Tissue Specificity: Isoform 1a, isoform 1b, isoform 1c and isoform 1d are highly expressed in brain, bone marrow, colon, kidney, lung, skeletal muscle, spleen, thymus and thyroid. Not expressed in heart and liver. Isoform 2a, isoform 2b, isoform 2c and isoform 2d are expressed in brain, bone marrow, kidney, skeletal muscle, spleen, thymus and thyroid. Not expressed in heart, liver and lung.
GO function: cholesterol binding (IDA)
GO process: lipid transport (IEA)
GO component: cytosol (IDA); membrane (IDA); nuclear membrane (IDA); perinuclear endoplasmic reticulum (IDA); plasma membrane (IDA)
Domains: Oxysterol-binding protein; Oxysterol-binding protein, conserved site; Pleckstrin homology domain; Pleckstrin homology-like domain

This is OSBPL3, oxysterol binding protein-like 3 (Homo sapiens).